a long-chain fatty acyl-CoA(out) = a long-chain fatty acyl-CoA(in)
Rhea reaction RHEA:39707

Left side:
- a long-chain fatty acyl-CoA [long-chain fatty acyl-CoA(4−)] (outside): CHEBI:83139; formula C22H31N7O17P3SR, charge -4; SMILES *C(=O)SCCNC(=O)CCNC(=O)[C@H](O)C(C)(C)COP(=O)([O-])OP(=O)([O-])OC[C@H]1O[C@@H](n2cnc3c(N)ncnc32)[C@H](O)[C@@H]1OP(=O)([O-])[O-]
Right side:
- a long-chain fatty acyl-CoA [long-chain fatty acyl-CoA(4−)] (inside): CHEBI:83139; formula C22H31N7O17P3SR, charge -4; SMILES *C(=O)SCCNC(=O)CCNC(=O)[C@H](O)C(C)(C)COP(=O)([O-])OP(=O)([O-])OC[C@H]1O[C@@H](n2cnc3c(N)ncnc32)[C@H](O)[C@@H]1OP(=O)([O-])[O-]
Reaction SMILES (left to right): *C(=O)SCCNC(=O)CCNC(=O)[C@H](O)C(C)(C)COP(=O)([O-])OP(=O)([O-])OC[C@H]1O[C@@H](N2C=NC3=C2N=CN=C3N)[C@H](O)[C@@H]1OP(=O)([O-])[O-]>>*C(=O)SCCNC(=O)CCNC(=O)[C@H](O)C(C)(C)COP(=O)([O-])OP(=O)([O-])OC[C@H]1O[C@@H](N2C=NC3=C2N=CN=C3N)[C@H](O)[C@@H]1OP(=O)([O-])[O-]
Status: approved, transport across a membrane, chemically balanced.

Literature: PMID:18757502
